gibberellin inactivation III (epoxidation)

Organisms with evidence: Oryza sativa
Source: PlantCyc 17.0

Identifier: PWY-6494
Pathway class: Gibberellin Degradation; Gibberellin Inactivation; Metabolic Clusters
Linked pathways: gibberellin A12 -> gibberellin A₁₂ biosynthesis; gibberellin A9 -> gibberellin biosynthesis I (non C-3, non C-13 hydroxylation); gibberellin A34 -> gibberellin inactivation I (2β-hydroxylation); gibberellin A4 -> gibberellin biosynthesis I (non C-3, non C-13 hydroxylation); gibberellin A20 -> gibberellin biosynthesis III (early C-13 hydroxylation)
Expected taxonomic range: Viridiplantae
References: PMID 16399803, 19825541, 5638147, 12475622, 19560174

Summary:
General Background At the time of this review, over 130 fully characterized gibberellins (starting with GA1 [PMID 5638147]) have been identified in more than a hundred vascular plant species, seven bacteria and seven fungi [PMID 11986764]. Of these gibberellins only a few have biological activity. Many of the GAs identified early in the history of the discovery of these hormones are the ones which possess the highest biological activity. These include GA1, GA3, GA4, GA5, GA6 and GA7. GA1 is the most active GA for stem elongation in Zea mays and Pisum sativum, while GA4 is the most active GA in Cucurbitaceae and in Arabidopsis thaliana. GA3 (gibberellic acid), on the other hand, has been identified in more than 40 plants and is the major GA in the fungus Gibberella fujikuroi. GA3 is used commercially to promote seed germination, stem elongation and fruit growth [PMID 12475622]. Gibberellins are diterpenes which, in higher plants, are synthesized in the plastids from glyceraldehyde-3-phosphate and pyruvate via the isopentenyl diphosphate (IPP). They all have either 19 or 20 carbon units grouped into either four or five ring systems (see C20 skeleton and C19 skeleton, respectively). Active gibberellins show many physiological effects, each depending on the type of gibberellin present as well as the species of plant. Some of the physiological processes stimulated by gibberellins are: i) stimulation of stem elongation by stimulating cell division and elongation, ii) stimulation of bolting/flowering in response to long days, iii) interruption of seed dormancy in plants requiring stratification or light to induce germination, iv) stimulation of enzyme production (α-amylases) in germinating cereal grains for mobilization of seed reserves, v) induction of maleness in dioecious flowers (sex expression), vi) parthenocarpic (seedless) fruit development, and vii) delay of senescence in leaves and citrus fruits. Given the important roles that GAs play in plant growth and development, several levels of regulation are used to carefully control the level and types of bioactive GAs present in various tissues. Direct chemical modifications to gibberellins including oxidation (see gibberellin inactivation I (2β-hydroxylation)) methylation (gibberellin inactivation II (methylation)), and epoxidation (this pathway) may be used to reduce the levels of bioactive GAs. About This Pathway Gibberellin epoxidation is believed to inactivate bioactive GAs and their precursors [PMID 16399803]. The existence of this pathway is supported by the identification of an enzyme from rice, CYP714D1, that can catalyze GA epoxidation in vitro [PMID 16399803]. In addition, there is also evidence that the transcript expression pattern of a putative 16α, 17 gibberellin epoxidase in Lolium temulentum may be correlated with a selective reduction in the level of active GA1 and GA4 just below the shoot apex in this species [PMID 19825541]. Although the epoxy forms of GA have not been detected in rice plants to date, their putative dihydroxy derivatives, such as, 16, 17-dihydro-16α, 17-dihydroxy GA4, have been found in a number of plant species, including rice, Pisum sativum, Lupinus albus, Malus domestica (see refs in [PMID 16399803]) and Lolium temulentum [PMID 19825541]. Although these dihydroxy compounds can be produced spontaneously in vitro by exposure to acids such as acetic acid during the compound analysis process [PMID 16399803], it is likely that they are also produced in vivo through the activity of an epoxy-hydrolase or other enzyme. Although gibberellins are produced by a number of fungi (for example, see gibberellin biosynthesis IV (Gibberella fujikuroi)) and bacteria, there is no evidence to date of GA epoxide formation in these species, and it may be unlikely to occur in organisms where GA does not play a role as an endogenous signaling molecule that needs to be selectively inactivated [PMID 19560174]. It is interesting to note that CYP714D1 -mediated epoxidation can occur in vitro both on the biologically active gibberellin A4 as well as the gibberellin A12 precursor compound that is produced very early in the GA biosynthetic pathway. This indicates that epoxidation may be used to inactivate specific GAs that are involved in particular processes, or it may be used to more globally shut down GA signaling by acting on upstream compounds. Work in additional plant species will be required to gain a better understanding of the specificity and functional role of GA epoxidation in GA metabolism. Given the important role that the CYP714D1/EUI GA epoxidase plays in regulating internode elongation and facilitating hybrid rice production (see refs in [PMID 16399803]) this mechanism of GA regulation is likely to be subject to further study.

Reactions in order:
1. gibberellin A9 + a reduced [NADPH-hemoprotein reductase] + dioxygen => 16α, 17-epoxy gibberellin A9 + an oxidized [NADPH-hemoprotein reductase] + H2O (EC 1.14.14; RXN-11388)
   enzyme: gibberellin A9 16α,17 epoxidase [Oryza sativa], encoded by CYP714D1; located in endoplasmic reticulum membrane; evidence: PMID 16399803. Note: This CYP714D1 cytochrome P450 enzyme was first discovered based on the gibberellin-related growth phenotype observed in the recessive elongated uppermost internode (eui) mutant. As suggested by the mutant name, the uppermost internode of the eui mutant is extremely elongated, which is a beneficial phenotype in the generation of male sterile cultivars used to produce hybrid rice seed. eui mutants also have 24-fold higher levels of the bioactive gibberellin A1 and much higher levels of gibberellin A4 than wild type plants. This phenotype can be explained by the biochemical activty of this enzyme as a gibberellin 16α, 17-epoxidase that inactivates gibberellins. Assays performed using microsomal fractions of yeast expressing this enzyme indicate that CYP714D1 catalyzes the formation of epoxides using GA4, GA9, and GA12, all of which have a hydrogen instead of a hydroxy group at position 13 (13-H). Very little activity was detected with GA1, GA20, and GA53, three hydroxylated (13-OH) gibberellins. In planta analyses support the hypothesis that 13-H GAs are the preferred substrates of this enzyme because rice plants over-expressing CYP71D1 respond more strongly to treatment with GA1 (13-OH) than GA4 or GA9 (13-H), presumably because these plants are better able to inactivate the latter. Although the exact biochemical reactions carried out by this enzyme have not been identified to date, based on comparisons with other cytochrome P450 enzymes, it is likely that NAD(P)H and O2 are involved in this reaction. The expression pattern of the EUI transcript is consistent with the phenotype observed in eui mutants. For instance, EUI and Eui-GUS expression appear to be high in the lowest portion of the uppermost internode. Related proteins can be idenitified in a number of plant species. The most closely related homolog in Arabidopsis (CYP741A1) does not seem to posses the same enzymatic activity based on the microsomal assay system used to identify the activity of CYP714D1. But it is possible that other plant species may have proteins that function as gibberellin epoxidases, especially given the fact that putative downstream products of this enzyme have been identified in many plant species (see references in )).
2. 16α, 17-epoxy gibberellin A9 => 16, 17-dihydro-16α, 17-dihydroxy gibberellin A9 (RXN-11393)
   no enzyme is linked to this step in the database
3. gibberellin A4 + a reduced [NADPH-hemoprotein reductase] + dioxygen => 16α,17-epoxy gibberellin A4 + an oxidized [NADPH-hemoprotein reductase] + H2O (EC 1.14.14; RXN-11385)
   enzyme: gibberellin A4 16α,17 epoxidase [Oryza sativa], encoded by CYP714D1; located in endoplasmic reticulum membrane; evidence: PMID 16399803. Note: This CYP714D1 cytochrome P450 enzyme was first discovered based on the gibberellin-related growth phenotype observed in the recessive elongated uppermost internode (eui) mutant. As suggested by the mutant name, the uppermost internode of the eui mutant is extremely elongated, which is a beneficial phenotype in the generation of male sterile cultivars used to produce hybrid rice seed. eui mutants also have 24-fold higher levels of the bioactive gibberellin A1 and much higher levels of gibberellin A4 than wild type plants. This phenotype can be explained by the biochemical activty of this enzyme as a gibberellin 16α, 17-epoxidase that inactivates gibberellins. Assays performed using microsomal fractions of yeast expressing this enzyme indicate that CYP714D1 catalyzes the formation of epoxides using GA4, GA9, and GA12, all of which have a hydrogen instead of a hydroxy group at position 13 (13-H). Very little activity was detected with GA1, GA20, and GA53, three hydroxylated (13-OH) gibberellins. In planta analyses support the hypothesis that 13-H GAs are the preferred substrates of this enzyme because rice plants over-expressing CYP71D1 respond more strongly to treatment with GA1 (13-OH) than GA4 or GA9 (13-H), presumably because these plants are better able to inactivate the latter. Although the exact biochemical reactions carried out by this enzyme have not been identified to date, based on comparisons with other cytochrome P450 enzymes, it is likely that NAD(P)H and O2 are involved in this reaction. The expression pattern of the EUI transcript is consistent with the phenotype observed in eui mutants. For instance, EUI and Eui-GUS expression appear to be high in the lowest portion of the uppermost internode. Related proteins can be idenitified in a number of plant species. The most closely related homolog in Arabidopsis (CYP741A1) does not seem to posses the same enzymatic activity based on the microsomal assay system used to identify the activity of CYP714D1. But it is possible that other plant species may have proteins that function as gibberellin epoxidases, especially given the fact that putative downstream products of this enzyme have been identified in many plant species (see references in )).
4. 16α,17-epoxy gibberellin A4 => 16,17-dihydro-16α,17-dihydroxy gibberellin A4 (RXN-11391)
   no enzyme is linked to this step in the database
5. gibberellin A12 + a reduced [NADPH-hemoprotein reductase] + dioxygen => 16α, 17-epoxy gibberellin A12 + an oxidized [NADPH-hemoprotein reductase] + H2O (EC 1.14.14; RXN-11387)
   enzyme: gibberellin A12 16α,17 epoxidase [Oryza sativa], encoded by CYP714D1; located in endoplasmic reticulum membrane; evidence: PMID 16399803. Note: This CYP714D1 cytochrome P450 enzyme was first discovered based on the gibberellin-related growth phenotype observed in the recessive elongated uppermost internode (eui) mutant. As suggested by the mutant name, the uppermost internode of the eui mutant is extremely elongated, which is a beneficial phenotype in the generation of male sterile cultivars used to produce hybrid rice seed. eui mutants also have 24-fold higher levels of the bioactive gibberellin A1 and much higher levels of gibberellin A4 than wild type plants. This phenotype can be explained by the biochemical activty of this enzyme as a gibberellin 16α, 17-epoxidase that inactivates gibberellins. Assays performed using microsomal fractions of yeast expressing this enzyme indicate that CYP714D1 catalyzes the formation of epoxides using GA4, GA9, and GA12, all of which have a hydrogen instead of a hydroxy group at position 13 (13-H). Very little activity was detected with GA1, GA20, and GA53, three hydroxylated (13-OH) gibberellins. In planta analyses support the hypothesis that 13-H GAs are the preferred substrates of this enzyme because rice plants over-expressing CYP71D1 respond more strongly to treatment with GA1 (13-OH) than GA4 or GA9 (13-H), presumably because these plants are better able to inactivate the latter. Although the exact biochemical reactions carried out by this enzyme have not been identified to date, based on comparisons with other cytochrome P450 enzymes, it is likely that NAD(P)H and O2 are involved in this reaction. The expression pattern of the EUI transcript is consistent with the phenotype observed in eui mutants. For instance, EUI and Eui-GUS expression appear to be high in the lowest portion of the uppermost internode. Related proteins can be idenitified in a number of plant species. The most closely related homolog in Arabidopsis (CYP741A1) does not seem to posses the same enzymatic activity based on the microsomal assay system used to identify the activity of CYP714D1. But it is possible that other plant species may have proteins that function as gibberellin epoxidases, especially given the fact that putative downstream products of this enzyme have been identified in many plant species (see references in )).
6. 16α, 17-epoxy gibberellin A12 => 16,17-dihydro-16α,17-dihydroxy gibberellin A12 (RXN-11392)
   no enzyme is linked to this step in the database

Genes (1): CYP714D1
